A pathway in Mus musculus.

How the pathway is wired (the order is not curated; it follows the arrows of the diagram):
1. Cd36 leads to (unsaturated fatty acids, saturated fatty acids, eicosanoid, Ciprofibrate, NSAIDs) (catalysed by mmu:11770 mmu:12140 mmu:14077 mmu:14079 mmu:14080 mmu:16204 mmu:16592 (Fabp1, Fabp7, Fabp2, Fabp4, Fabp6, Fabp3, Fabp5); dashed line)
2. Cd36 leads to unsaturated fatty acids (catalysed by mmu:11770 mmu:12140 mmu:14077 mmu:14079 mmu:14080 mmu:16204 mmu:16592 (Fabp1, Fabp7, Fabp2, Fabp4, Fabp6, Fabp3, Fabp5); dashed line)
3. Cd36 leads to (unsaturated fatty acids, eicosanoid, NSAIDs, Thiazolidine derivative) (catalysed by mmu:11770 mmu:12140 mmu:14077 mmu:14079 mmu:14080 mmu:16204 mmu:16592 (Fabp1, Fabp7, Fabp2, Fabp4, Fabp6, Fabp3, Fabp5); dashed line)
4. (unsaturated fatty acids, saturated fatty acids, eicosanoid, Ciprofibrate, NSAIDs) leads to Ppara (PCrel;1;14; activation; -->)
5. unsaturated fatty acids leads to Ppard (PCrel;4;15; activation; -->)
6. (unsaturated fatty acids, eicosanoid, NSAIDs, Thiazolidine derivative) leads to Pparg (PCrel;4;15; activation; -->)
7. mmu:225579 mmu:26457 mmu:26458 mmu:26459 mmu:26569 (Slc27a2, Slc27a1, Slc27a5, Slc27a4, Slc27a6) leads to (unsaturated fatty acids, saturated fatty acids, eicosanoid, Ciprofibrate, NSAIDs) (catalysed by mmu:11770 mmu:12140 mmu:14077 mmu:14079 mmu:14080 mmu:16204 mmu:16592 (Fabp1, Fabp7, Fabp2, Fabp4, Fabp6, Fabp3, Fabp5); dashed line)
8. mmu:225579 mmu:26457 mmu:26458 mmu:26459 mmu:26569 (Slc27a2, Slc27a1, Slc27a5, Slc27a4, Slc27a6) leads to unsaturated fatty acids (catalysed by mmu:11770 mmu:12140 mmu:14077 mmu:14079 mmu:14080 mmu:16204 mmu:16592 (Fabp1, Fabp7, Fabp2, Fabp4, Fabp6, Fabp3, Fabp5); dashed line)
9. mmu:225579 mmu:26457 mmu:26458 mmu:26459 mmu:26569 (Slc27a2, Slc27a1, Slc27a5, Slc27a4, Slc27a6) leads to (unsaturated fatty acids, eicosanoid, NSAIDs, Thiazolidine derivative) (catalysed by mmu:11770 mmu:12140 mmu:14077 mmu:14079 mmu:14080 mmu:16204 mmu:16592 (Fabp1, Fabp7, Fabp2, Fabp4, Fabp6, Fabp3, Fabp5); dashed line)
10. 9-cis-Retinoic acid leads to Rxra:Ppara:Rxrg:Rxrb complex (PCrel;4;15; activation; -->)
11. Rxra:Ppara:Rxrg:Rxrb complex -> Ketogenesis (Hmgcs2) (transcription/translation)
12. Rxra:Ppara:Rxrg:Rxrb complex -> Lipid transport (Apoa2, Apoc3, Pltp, Apoa5, Apoa1) (transcription/translation)
13. Rxra:Ppara:Rxrg:Rxrb complex -> Lipogenesis (Scd2, Scd3, Scd4, Me1, Fads2, Scd1) (transcription/translation)
14. Rxra:Ppara:Rxrg:Rxrb complex -> Cholesterol metabolism (Cyp8b1, Nr1h3, Cyp27a1, Cyp7a1) (transcription/translation)
15. Rxra:Ppara:Rxrg:Rxrb complex -> Fatty acid transport (Slc27a1, Acsbg2, Acsl6, Acsl3, Fabp3, Acsl4, Dbi, Slc27a4, Cd36, Fabp1, Acsl5, Acsl1, Olr1, Acsbg1, Lpl) (transcription/translation)
16. Rxra:Ppara:Rxrg:Rxrb complex -> Fatty acid oxidation (Acaa1b, Cyp4a31, Cyp4a10, Acox1, Cyp4a12b, Cyp4a14, Acadm, Cpt1b, Cpt1c, Cyp4a12a, Cyp4a32, Acox3, Acox2, Cpt2, Cyp4a29-ps, Cyp4a30b-ps, Scp2, cytochrome P450 4A14-like, Cpt1a, Ehhadh, Acadl, Acaa1a) (transcription/translation)
17. Rxra:Ppara:Rxrg:Rxrb complex -> (Angptl4, Adipoq, Plin1, Mmp1b, Mmp1a, Sorbs1, Fabp4) (transcription/translation)
18. Rxra:Ppara:Rxrg:Rxrb complex -> Ucp1 (transcription/translation)
19. Ucp1 leads to Adaptive thermogenesis
20. 9-cis-Retinoic acid leads to Ppard:Rxrb:Rxrg:Rxra complex (PCrel;49;17; activation; -->)
21. Ppard:Rxrb:Rxrg:Rxra complex -> Fatty acid transport (Slc27a1, Acsbg2, Acsl6, Acsl3, Fabp3, Acsl4, Dbi, Slc27a4, Cd36, Fabp1, Acsl5, Acsl1, Olr1, Acsbg1, Lpl) (transcription/translation)
22. Ppard:Rxrb:Rxrg:Rxra complex -> Fatty acid oxidation (Acaa1b, Cyp4a31, Cyp4a10, Acox1, Cyp4a12b, Cyp4a14, Acadm, Cpt1b, Cpt1c, Cyp4a12a, Cyp4a32, Acox3, Acox2, Cpt2, Cyp4a29-ps, Cyp4a30b-ps, Scp2, cytochrome P450 4A14-like, Cpt1a, Ehhadh, Acadl, Acaa1a) (transcription/translation)
23. Ppard:Rxrb:Rxrg:Rxra complex -> (Angptl4, Adipoq, Plin1, Mmp1b, Mmp1a, Sorbs1, Fabp4) (transcription/translation)
24. Ppard:Rxrb:Rxrg:Rxra complex -> Ucp1 (transcription/translation)
25. Ppard:Rxrb:Rxrg:Rxra complex -> (Ilk, Pdpk1) (transcription/translation)
26. Ppard:Rxrb:Rxrg:Rxra complex -> Ubc (transcription/translation)
27. (Ilk, Pdpk1) leads to Cell survival
28. Ubc leads to Ubiquitination
29. 9-cis-Retinoic acid leads to Pparg:Rxra:Rxrg:Rxrb complex (PCrel;49;17; activation; -->)
30. Pparg:Rxra:Rxrg:Rxrb complex -> Lipogenesis (Scd2, Scd3, Scd4, Me1, Fads2, Scd1) (transcription/translation)
31. Pparg:Rxra:Rxrg:Rxrb complex -> Cholesterol metabolism (Cyp8b1, Nr1h3, Cyp27a1, Cyp7a1) (transcription/translation)
32. Pparg:Rxra:Rxrg:Rxrb complex -> Fatty acid transport (Slc27a1, Acsbg2, Acsl6, Acsl3, Fabp3, Acsl4, Dbi, Slc27a4, Cd36, Fabp1, Acsl5, Acsl1, Olr1, Acsbg1, Lpl) (transcription/translation)
33. Pparg:Rxra:Rxrg:Rxrb complex -> Fatty acid oxidation (Acaa1b, Cyp4a31, Cyp4a10, Acox1, Cyp4a12b, Cyp4a14, Acadm, Cpt1b, Cpt1c, Cyp4a12a, Cyp4a32, Acox3, Acox2, Cpt2, Cyp4a29-ps, Cyp4a30b-ps, Scp2, cytochrome P450 4A14-like, Cpt1a, Ehhadh, Acadl, Acaa1a) (transcription/translation)
34. Pparg:Rxra:Rxrg:Rxrb complex -> (Angptl4, Adipoq, Plin1, Mmp1b, Mmp1a, Sorbs1, Fabp4) (transcription/translation)
35. Pparg:Rxra:Rxrg:Rxrb complex -> Ucp1 (transcription/translation)
36. Pparg:Rxra:Rxrg:Rxrb complex -> (Pck2, Aqp7, Gyk (Gk), Pck1, Gk2) (transcription/translation)

Also drawn, without a connecting line: Adipocytokine signaling pathway; Primary bile acid biosynthesis; Glycerophospholipid metabolism

Members (85): Acaa1b, Ppard, Pparg, Ubc, Pck2, Cyp4a31, Cyp8b1, Ucp1, Slc27a1, Hmgcs2, Cyp4a10, Rxrb, Aqp7, Scd2, Acox1, Cyp4a12b, Adipocytokine signaling pathway, Scd3, Scd4, Nr1h3, Rxra, Acsbg2, Fabp1, Cyp4a14, Rxrg, Acsl6, Angptl4, Cyp27a1, Acsl3, Fabp7, Acadm, Cpt1b, Cpt1c, Cyp4a12a, Fabp3, Cyp4a32, Fabp2, Acsl4, Dbi, Slc27a2, Slc27a4, Apoa2, Cd36, Me1, Adipoq, Apoc3, Acsl5, Fabp4, Ppara, Fads2, Cyp7a1, Pltp, Gk, Primary bile acid biosynthesis, Plin1, Slc27a5, Acox3, Apoa5, Acox2, Pck1, Cpt2, Acsl1, Fabp6, Mmp1b, Olr1, Cyp4a29, Mmp1a, Slc27a6, Cyp4a30b, Acsbg1, Scp2, Scd1, cytochrome P450 4A14-like, Lpl, Glycerophospholipid metabolism, Ilk, Apoa1, Gk2, Cpt1a, Sorbs1, Fabp5, Ehhadh, Pdpk1, Acadl, Acaa1a

Compounds: unsaturated fatty acids (CHEBI:27208), saturated fatty acids (CHEBI:26607), eicosanoid (CHEBI:23899), Ciprofibrate (Wikidata Q3496452), NSAIDs (CHEBI:35475), 9-cis-Retinoic acid (HMDB0002369), Thiazolidine derivative (CHEBI:35622)

This is the pathway: PPAR signaling pathway
Mus musculus pathway, WikiPathways WP2316
Classified as: white fat cell; peroxisome proliferator-activated receptor signaling pathway; transcription factor mediated signaling pathway; cell of skeletal muscle; signaling pathway

Peroxisome proliferator-activated receptors (PPARs) are nuclear hormone receptors that are activated by fatty acids and their derivatives. PPAR has three subtypes (PPARalpha, beta/delta, and gamma) showing different expression patterns in vertebrates. Each of them is encoded in a separate gene and binds fatty acids and eicosanoids. PPARalpha plays a role in the clearance of circulating or cellular lipids via the regulation of gene expression involved in lipid metabolism in liver and skeletal muscle. PPARbeta/delta is involved in lipid oxidation and cell proliferation. PPARgamma promotes adipocyte differentiation to enhance blood glucose uptake.

Adapted from KEGG: http://www.genome.jp/kegg/pathway/mmu/mmu03320.html

Linked pathways: Synthesis and degradation of ketone bodies; Fatty acid metabolism
Diagram labels: Label; Liver Skeletal muscle; Skeletal muscle Adipocyte; Lipid metabolism; Adipocyte; Adipocyte differentiation; Gluconeogenesis
Notes on components:
- Acaa1b: Original kegg element: gene;21;mmu:113868 mmu:235674
- Ppard: Original kegg element: gene;16;mmu:19015
- Pparg: Original kegg element: gene;18;mmu:19016
- Ubc: Original kegg element: gene;62;mmu:22190
- Pck2: Original kegg element: gene;9;mmu:18534 mmu:74551
- Cyp4a31: Original kegg element: gene;24;mmu:100040843 mmu:13117 mmu:13118 mmu:13119 mmu:230639 mmu:277753 mmu:435802 mmu:640109 mmu:666168
- Cyp8b1: Original kegg element: gene;58;mmu:13124
- Ucp1: Original kegg element: gene;66;mmu:22227
- Slc27a1: Original kegg element: gene;36;mmu:26457 mmu:26569
- Hmgcs2: Original kegg element: gene;37;mmu:15360
- Cyp4a10: Original kegg element: gene;24;mmu:100040843 mmu:13117 mmu:13118 mmu:13119 mmu:230639 mmu:277753 mmu:435802 mmu:640109 mmu:666168
- Rxrb: Original kegg element: gene;17;mmu:20181 mmu:20182 mmu:20183
- Aqp7: Original kegg element: gene;7;mmu:11832
- Scd2: Original kegg element: gene;55;mmu:20249 mmu:20250 mmu:30049 mmu:329065
- Acox1: Original kegg element: gene;42;mmu:11430 mmu:80911 mmu:93732
- Cyp4a12b: Original kegg element: gene;24;mmu:100040843 mmu:13117 mmu:13118 mmu:13119 mmu:230639 mmu:277753 mmu:435802 mmu:640109 mmu:666168
- Adipocytokine signaling pathway: Original kegg element: map;34;path:mmu04920
- Scd3: Original kegg element: gene;55;mmu:20249 mmu:20250 mmu:30049 mmu:329065
- Scd4: Original kegg element: gene;55;mmu:20249 mmu:20250 mmu:30049 mmu:329065
- Nr1h3: Original kegg element: gene;59;mmu:22259
- Rxra: Original kegg element: gene;19;mmu:20181 mmu:20182 mmu:20183
- Acsbg2: Original kegg element: gene;28;mmu:14081 mmu:216739 mmu:328845 mmu:433256 mmu:50790 mmu:74205 mmu:94180
- Fabp1: Original kegg element: gene;13;mmu:11770 mmu:12140 mmu:14077 mmu:14079 mmu:14080 mmu:16204 mmu:16592
- Cyp4a14: Original kegg element: gene;24;mmu:100040843 mmu:13117 mmu:13118 mmu:13119 mmu:230639 mmu:277753 mmu:435802 mmu:640109 mmu:666168
- Rxrg: Original kegg element: gene;19;mmu:20181 mmu:20182 mmu:20183
- Rxrb: Original kegg element: gene;19;mmu:20181 mmu:20182 mmu:20183
- Acsl6: Original kegg element: gene;28;mmu:14081 mmu:216739 mmu:328845 mmu:433256 mmu:50790 mmu:74205 mmu:94180
- Angptl4: Original kegg element: gene;41;mmu:57875
- Cyp27a1: Original kegg element: gene;60;mmu:104086
- Acsl3: Original kegg element: gene;28;mmu:14081 mmu:216739 mmu:328845 mmu:433256 mmu:50790 mmu:74205 mmu:94180
- Fabp7: Original kegg element: gene;13;mmu:11770 mmu:12140 mmu:14077 mmu:14079 mmu:14080 mmu:16204 mmu:16592
- Acadm: Original kegg element: gene;22;mmu:11364
- Cpt1b: Original kegg element: gene;27;mmu:12894 mmu:12895 mmu:78070
- Cpt1c: Original kegg element: gene;27;mmu:12894 mmu:12895 mmu:78070
- Rxra: Original kegg element: gene;15;mmu:20181 mmu:20182 mmu:20183
- Cyp4a12a: Original kegg element: gene;24;mmu:100040843 mmu:13117 mmu:13118 mmu:13119 mmu:230639 mmu:277753 mmu:435802 mmu:640109 mmu:666168
- Fabp3: Original kegg element: gene;32;mmu:14077
- Cyp4a32: Original kegg element: gene;24;mmu:100040843 mmu:13117 mmu:13118 mmu:13119 mmu:230639 mmu:277753 mmu:435802 mmu:640109 mmu:666168
- Fabp2: Original kegg element: gene;13;mmu:11770 mmu:12140 mmu:14077 mmu:14079 mmu:14080 mmu:16204 mmu:16592
- Acsl4: Original kegg element: gene;28;mmu:14081 mmu:216739 mmu:328845 mmu:433256 mmu:50790 mmu:74205 mmu:94180
- Dbi: Original kegg element: gene;63;mmu:13167
- Slc27a2: Original kegg element: gene;12;mmu:225579 mmu:26457 mmu:26458 mmu:26459 mmu:26569
- Slc27a4: Original kegg element: gene;36;mmu:26457 mmu:26569
- Apoa2: Original kegg element: gene;46;mmu:11807
- Cd36: Original kegg element: gene;31;mmu:12491
- Slc27a1: Original kegg element: gene;12;mmu:225579 mmu:26457 mmu:26458 mmu:26459 mmu:26569
- Fabp1: Original kegg element: gene;44;mmu:14080
- Me1: Original kegg element: gene;65;mmu:17436
- Adipoq: Original kegg element: gene;53;mmu:11450
- Apoc3: Original kegg element: gene;57;mmu:11814
- Acsl5: Original kegg element: gene;28;mmu:14081 mmu:216739 mmu:328845 mmu:433256 mmu:50790 mmu:74205 mmu:94180
- Fabp4: Original kegg element: gene;13;mmu:11770 mmu:12140 mmu:14077 mmu:14079 mmu:14080 mmu:16204 mmu:16592
- Ppara: Original kegg element: gene;14;mmu:19013
- Fads2: Original kegg element: gene;56;mmu:56473
- Rxrg: Original kegg element: gene;15;mmu:20181 mmu:20182 mmu:20183
- Cyp7a1: Original kegg element: gene;33;mmu:13122
- Pltp: Original kegg element: gene;47;mmu:18830
- Gyk (Gk): Original kegg element: gene;8;mmu:14626 mmu:14933
- Primary bile acid biosynthesis: Original kegg element: map;51;path:mmu00120
- Plin1: Original kegg element: gene;10;mmu:103968
- Slc27a5: Original kegg element: gene;12;mmu:225579 mmu:26457 mmu:26458 mmu:26459 mmu:26569
- Acox3: Original kegg element: gene;42;mmu:11430 mmu:80911 mmu:93732
- Apoa5: Original kegg element: gene;64;mmu:66113
- Acox2: Original kegg element: gene;42;mmu:11430 mmu:80911 mmu:93732
- Pck1: Original kegg element: gene;9;mmu:18534 mmu:74551
- Cpt2: Original kegg element: gene;26;mmu:12896
- Acsl1: Original kegg element: gene;28;mmu:14081 mmu:216739 mmu:328845 mmu:433256 mmu:50790 mmu:74205 mmu:94180
- Fabp6: Original kegg element: gene;13;mmu:11770 mmu:12140 mmu:14077 mmu:14079 mmu:14080 mmu:16204 mmu:16592
- Rxrb: Original kegg element: gene;15;mmu:20181 mmu:20182 mmu:20183
- Mmp1b: Original kegg element: gene;39;mmu:83995 mmu:83996
- Olr1: Original kegg element: gene;29;mmu:108078
- Slc27a4: Original kegg element: gene;12;mmu:225579 mmu:26457 mmu:26458 mmu:26459 mmu:26569
- Cyp4a29-ps: Original kegg element: gene;24;mmu:100040843 mmu:13117 mmu:13118 mmu:13119 mmu:230639 mmu:277753 mmu:435802 mmu:640109 mmu:666168
- Cd36: Original kegg element: gene;11;mmu:12491
- Mmp1a: Original kegg element: gene;39;mmu:83995 mmu:83996
- Slc27a6: Original kegg element: gene;12;mmu:225579 mmu:26457 mmu:26458 mmu:26459 mmu:26569
- Cyp4a30b-ps: Original kegg element: gene;24;mmu:100040843 mmu:13117 mmu:13118 mmu:13119 mmu:230639 mmu:277753 mmu:435802 mmu:640109 mmu:666168
- Acsbg1: Original kegg element: gene;28;mmu:14081 mmu:216739 mmu:328845 mmu:433256 mmu:50790 mmu:74205 mmu:94180
- Scp2: Original kegg element: gene;20;mmu:20280
- Scd1: Original kegg element: gene;55;mmu:20249 mmu:20250 mmu:30049 mmu:329065
- cytochrome P450 4A14-like: Original kegg element: gene;24;mmu:100040843 mmu:13117 mmu:13118 mmu:13119 mmu:230639 mmu:277753 mmu:435802 mmu:640109 mmu:666168
- Lpl: Original kegg element: gene;30;mmu:16956
- Glycerophospholipid metabolism: Original kegg element: map;52;path:mmu00564
- Ilk: Original kegg element: gene;43;mmu:16202
- Apoa1: Original kegg element: gene;61;mmu:11806
- [Synthesis and degradation of ketone bodies]: Original kegg element: map;50;path:mmu00072
- Gk2: Original kegg element: gene;8;mmu:14626 mmu:14933
- Fabp3: Original kegg element: gene;13;mmu:11770 mmu:12140 mmu:14077 mmu:14079 mmu:14080 mmu:16204 mmu:16592
- [Fatty acid metabolism]: Original kegg element: map;35;path:mmu00071
- Rxrg: Original kegg element: gene;17;mmu:20181 mmu:20182 mmu:20183
- Cpt1a: Original kegg element: gene;27;mmu:12894 mmu:12895 mmu:78070
- Rxra: Original kegg element: gene;17;mmu:20181 mmu:20182 mmu:20183
- Sorbs1: Original kegg element: gene;38;mmu:20411
- Fabp4: Original kegg element: gene;40;mmu:11770
- Fabp5: Original kegg element: gene;13;mmu:11770 mmu:12140 mmu:14077 mmu:14079 mmu:14080 mmu:16204 mmu:16592
- Ehhadh: Original kegg element: gene;25;mmu:74147
- Pdpk1: Original kegg element: gene;45;mmu:18607
- Acadl: Original kegg element: gene;23;mmu:11363
- Acaa1a: Original kegg element: gene;21;mmu:113868 mmu:235674
References:
- Fujii H (2005) [PPARs-mediated intracellular signal transduction]. Nihon Rinsho. PMID 15828221